CRHBP
Organism: Homo sapiens
Identifier: P24387
Protein name: Corticotropin-releasing hormone-binding protein

Regulation collected from pathway and interaction resources:
ESR1 (Estrogen receptor) induces transcription of CRHBP [ExTRI, GOA, PAZAR, RegNetwork, TRED, TRRUST, DoRothEA confidence A; PMID 15345745]
ESR2 (Estrogen receptor beta) represses transcription of CRHBP [ExTRI, GOA, RegNetwork, TRED, DoRothEA confidence D; PMID 15345745]
hsa-miR-16 targets the mRNA of CRHBP [miRecords; PMID 18362358]

Intercellular roles and location: ecm, extracellular, intracellular, ligand, secreted, transmembrane
NetPath pathways: Corticotropin-releasing hormone (CRH)